sporulenol synthase
Rhea reaction RHEA:34255

Enzyme classification: EC 4.2.1.137, sporulenol synthase
Equation: sporulenol = (R)-tetraprenyl-beta-curcumene + H2O
Left side:
- sporulenol: CHEBI:67182; formula C35H58O, charge 0; SMILES CC1=CCC([C@H](C)CC[C@@H]2[C@@]3(C)CC[C@H]4[C@@](C)(CC[C@H]5C(C)(C)CCC[C@]45C)[C@@H]3CC[C@@]2(C)O)=CC1
Right side:
- (R)-tetraprenyl-beta-curcumene [(R)-tetraprenyl-β-curcumene]: CHEBI:64801; formula C35H56, charge 0; SMILES CC(C)=CCC/C(C)=C/CC/C(C)=C/CC/C(C)=C/CC/C(C)=C/CC[C@@H](C)C1=CCC(C)=CC1
- H2O [water]: CHEBI:15377; formula H2O, charge 0; SMILES O
Reaction SMILES (left to right): [H][C@]12CC[C@]3(C)[C@@H](CC[C@@H](C)C4=CCC(C)=CC4)[C@](C)(O)CC[C@@]3([H])[C@]1(C)CC[C@@]1([H])C(C)(C)CCC[C@]21C>>CC(C)=CCC/C(C)=C/CC/C(C)=C/CC/C(C)=C/CC/C(C)=C/CC[C@@H](C)C1=CCC(C)=CC1.[H]O[H]
Status: approved, chemically balanced.
Cross-references: KEGG R10269; MetaCyc RXN-13335

Enzymes curated in Swiss-Prot (1 proteins, 1 organisms):
- Bacillus subtilis (strain 168): sqhC, Sporulenol synthase (Q796C3; experimental; PMID:21627333)

Literature: PMID:21627333
